2-Ethylpyrazine
Organism: Homo sapiens

Receptors in cell-cell communication lists:
1. TAS2R1 (Taste receptor type 2 member 1): listed by MetaLinksDB; metabolite binding; score 900
2. TAS2R10 (Taste receptor type 2 member 10): listed by MetaLinksDB; metabolite binding; score 900
3. TAS2R13 (Taste receptor type 2 member 13): listed by MetaLinksDB; metabolite binding; score 900
4. TAS2R14 (Taste receptor type 2 member 14): listed by MetaLinksDB; metabolite binding; score 900
5. TAS2R16 (Taste receptor type 2 member 16): listed by MetaLinksDB; metabolite binding; score 900
6. TAS2R19 (Taste receptor type 2 member 19): listed by MetaLinksDB; metabolite binding; score 900
7. TAS2R20 (Taste receptor type 2 member 20): listed by MetaLinksDB; metabolite binding; score 900
8. TAS2R3 (Taste receptor type 2 member 3): listed by MetaLinksDB; metabolite binding; score 900
9. TAS2R30 (Taste receptor type 2 member 30): listed by MetaLinksDB; metabolite binding; score 900
10. TAS2R31 (Taste receptor type 2 member 31): listed by MetaLinksDB; metabolite binding; score 900
11. TAS2R38 (Taste receptor type 2 member 38): listed by MetaLinksDB; metabolite binding; score 914
12. TAS2R39 (Taste receptor type 2 member 39): listed by MetaLinksDB; metabolite binding; score 900
13. TAS2R4 (Taste receptor type 2 member 4): listed by MetaLinksDB; metabolite binding; score 900
14. TAS2R40 (Taste receptor type 2 member 40): listed by MetaLinksDB; metabolite binding; score 900
15. TAS2R41 (Taste receptor type 2 member 41): listed by MetaLinksDB; metabolite binding; score 900
16. TAS2R42 (Taste receptor type 2 member 42): listed by MetaLinksDB; metabolite binding; score 900
17. TAS2R43 (Taste receptor type 2 member 43): listed by MetaLinksDB; metabolite binding; score 900
18. TAS2R46 (Taste receptor type 2 member 46): listed by MetaLinksDB; metabolite binding; score 900
19. TAS2R5 (Taste receptor type 2 member 5): listed by MetaLinksDB; metabolite binding; score 900
20. TAS2R50 (Taste receptor type 2 member 50): listed by MetaLinksDB; metabolite binding; score 900
21. TAS2R60 (Taste receptor type 2 member 60): listed by MetaLinksDB; metabolite binding; score 900
22. TAS2R7 (Taste receptor type 2 member 7): listed by MetaLinksDB; metabolite binding; score 900
23. TAS2R8 (Taste receptor type 2 member 8): listed by MetaLinksDB; metabolite binding; score 900
24. TAS2R9 (Taste receptor type 2 member 9): listed by MetaLinksDB; metabolite binding; score 900